Organism: Porphyromonas gingivalis (strain ATCC BAA-308 / W83)

Sub-pathway: chorismate from D-erythrose 4-phosphate and phosphoenolpyruvate
Step 7 of 7: Chorismate synthase, gene aroC (PG_1314), UniProt Q7MV04, EC 4.2.3.5
  5-O-(1-carboxyvinyl)-3-phosphoshikimate = chorismate + phosphate [RHEA:21020]
  Cofactors: FMNH2
  Evidence for the pathway: by sequence model

Pathway: chorismate biosynthesis (metabolic intermediate biosynthesis) in Porphyromonas gingivalis (strain ATCC BAA-308 / W83).
